EC 3.1.27.2: Bacillus subtilis ribonuclease (BRENDA)
Reaction: endonucleolytic cleavage to 2',3'-cyclic nucleotides
Class: Hydrolases > Acting on ester bonds > Endoribonucleases producing 3'-phosphomonoesters
Synonyms: 5' end-independent RNase J1 endonuclease, Bacillus subtilis ribonuclease, Bacisubin, bifunctional 5'-3' exo/endoribonuclease, endoribonuclease J1, endoribonuclease J2, endoribonuclease RNase Y, intracellular acid ribonuclease, P protein, Proteus mirabilis RNase-2, ribonuclease J1, ribonuclease J2, ribonuclease P protein, ribonuclease RNase J1, ribonuclease YkqC, ribonucleate nucleotido-2'-transferase (cyclizing), RNase J, RNase J1, RNase J2, RNase P, RNase Y, YkqC/RNase J1